ATP5ME: pathway-derived functional interactions
Reactome functional interaction network. Organism: Homo sapiens.

ATP5ME is functionally linked, without direction, to [same complex] ATP5F1A, ATP5F1B, ATP5F1C, ATP5F1D, ATP5F1E, ATP5MC1, ATP5MC2, ATP5MC3, ATP5MF, ATP5MG, ATP5MJ, ATP5MK, ATP5PB, ATP5PD, ATP5PF, ATP5PO, DMAC2L, MT-ATP6, MT-ATP8.